L-alpha-aminoacyl-L-lysine(out) = L-alpha-aminoacyl-L-lysine(in)
Rhea reaction RHEA:79383

Participants:
- L-alpha-aminoacyl-L-lysine [L-aminoacyl-L-lysine(1+)] (outside): CHEBI:229966; formula C8H17N3O3R, charge 1; SMILES *[C@H]([NH3+])C(=O)N[C@@H](CCCC[NH3+])C(=O)[O-]
- L-alpha-aminoacyl-L-lysine [L-aminoacyl-L-lysine(1+)] (inside): CHEBI:229966; formula C8H17N3O3R, charge 1; SMILES *[C@H]([NH3+])C(=O)N[C@@H](CCCC[NH3+])C(=O)[O-]
Reaction SMILES (left to right): *[C@H]([NH3+])C(=O)N[C@@H](CCCC[NH3+])C(=O)[O-]>>*[C@H]([NH3+])C(=O)N[C@@H](CCCC[NH3+])C(=O)[O-]
Status: approved, transport across a membrane, chemically balanced.
General form of 3 reaction(s):
- L-lysyl-L-lysine(out) = L-lysyl-L-lysine(in) (RHEA:79403)
- L-aspartyl-L-lysine(out) = L-aspartyl-L-lysine(in) (RHEA:79411)
- L-alanyl-L-lysine(out) = L-alanyl-L-lysine(in) (RHEA:79415)

Enzymes curated in Swiss-Prot (6 proteins, 6 organisms):
- Homo sapiens (Human): MFSD1, Lysosomal dipeptide transporter MFSD1 (Q9H3U5; experimental; PMID:38507452)
- Bos taurus (Bovine): MFSD1, Lysosomal dipeptide transporter MFSD1 (Q1JQC1; by similarity)
- Danio rerio (Zebrafish) (Brachydanio rerio): mfsd1, Lysosomal dipeptide transporter MFSD1 (Q32LQ6; by similarity)
- Gallus gallus (Chicken): MFSD1, Lysosomal dipeptide transporter MFSD1 (Q5ZIT9; by similarity)
- Mus musculus (Mouse): Mfsd1, Lysosomal dipeptide transporter MFSD1 (Q9DC37; by similarity)
- Pongo abelii (Sumatran orangutan) (Pongo pygmaeus abelii): MFSD1, Lysosomal dipeptide transporter MFSD1 (Q5R8G5; by similarity)

Literature: PMID:38507452
